L-tryptophan biosynthesis in Escherichia coli (strain K12 / MC4100 / BW2952)

Class: Amino-acid biosynthesis

Sub-pathway: L-tryptophan from chorismate
Step 5 of 5: Tryptophan synthase alpha chain, gene trpA (BWG_1089), UniProt C4ZTV3, EC 4.2.1.20
  (1S,2R)-1-C-(indol-3-yl)glycerol 3-phosphate + L-serine = D-glyceraldehyde 3-phosphate + L-tryptophan + H2O [RHEA:10532]
  Evidence for the pathway: by sequence model
